Reaction catalysed:
- S-[NEDD8-protein]-yl-[E2 NEDD8-conjugating enzyme]-L-cysteine + [cullin]-L-lysine = [E2 NEDD8-conjugating enzyme]-L-cysteine + N(6)-[NEDD8-protein]-yl-[cullin]-L-lysine
Pathways recorded on its proteins:
- Protein modification; protein ubiquitination (5)
- Protein modification; protein neddylation (5)

Swiss-Prot proteins (5 in 3 organisms):
- Homo sapiens (Human): RBX1 (P62877), RNF7 (Q9UBF6)
- Mus musculus (Mouse): Rbx1 (P62878), Rnf7 (Q9WTZ1)
- Salmo salar (Atlantic salmon): rbx1 (Q8QG64)

This is EC 2.3.2.32, cullin-RING-type E3 NEDD8 transferase.
Class: Transferases (EC 2.-.-.-) > Acyltransferases (EC 2.3.-.-) > Aminoacyltransferases (EC 2.3.2.-)
Comments:
- Some RING-type E3 ubiquitin transferase (EC 2.3.2.27) are not able to bind a substrate protein directly.
- Instead, they form a complex with a cullin scaffold protein and a substrate recognition module, which is named CRL for Cullin-RING-Ligase.
- The cullin protein needs to be activated by the ubiquitin-like protein NEDD8 in a process known as neddylation.
- The transfer of NEDD8 from a NEDD8-specific E2 enzyme onto the cullin protein is a secondary function of the RING-type E3 ubiquitin transferase in the CRL complex.
- The process requires auxiliary factors that belong to the DCN1 (defective in cullin neddylation 1) family.
